Relations of Homo sapiens SDS in PathBank, through Pathway Commons
These relations were computed from reaction records, so a cited paper may support only one of the underlying steps.

SDS catalyses a step that follows the step catalysed by AOC1; CDA; DCTD; GDA; GPT; GPT2; HMBS; IL4I1; LDHA; ME1; PKLR; PNPO; UPB1.
SDS catalyses a step that precedes the step catalysed by ADA; AMPD1; FTCD; GMPR [PMID 18342636]; GMPS [PMID 34392, 4073493, 6151837, 7696329, 11322891, 12545200 and 1 more]; GPT [PMID 1931970, 18342636]; GPT2 [PMID 11863375, 18342636]; LDHA [PMID 10108, 21765, 11276087, 12361482, 18342636]; ME1; MPC1; PC; PKLR; SPTLC1; SPTLC2; UPB1.